Activation of PPAR leads to Activation of MMP-2 MMP-9
Key event relationship 2990, AOP-Wiki
Upstream event: Activation of PPAR
Downstream event: Activation of MMP-2 MMP-9

Part of:
- Demethylation of PPAR promotor leading to vascular disrupting effects (AOP 510)